Pathway figure: Relationship between NFKB and autophagy
Paper: Linking Autophagy and the Dysregulated NFκB/SNAIL/YY1/RKIP/PTEN Loop in Cancer: Therapeutic Implications. Benjamin Bonavida. Crit Rev Oncog. 2018;23(5-6):307-320. PMC6370039, F1
Automatic matches of the figure's words to Homo sapiens gene names (unchecked): YY1, MIR30A, ATG5

Caption: Relationship between NFκB and autophagy. The majority of cancer cells express a constitutively activated NFκB pathway responsible for tumor cell survival, growth, invasion, and resistance to cytotoxic therapies. There exists crosstalk between the NFκB pathway and autophagy. Activated NFκB signals two downstream target gene products, SNAIL and YY1, leading to their overexpression. The overexpression of YY1 negatively regulates miR30A, resulting in the de-repression of both Atg5 and Beclin-1, and thus, leading to the induction of autophagy. Likewise, the overexpression of SNAIL results in the repression of E-cadherin and the induction of EMT. There is crosstalk in both directions between EMT and autophagy (depending on the type of cancer and its properties). The overexpression of SNAIL represses RKIP and leads to its failure to inhibit NFκB (solid lines). If NFκB is inhibited, all of the just described processes are reversed (dashed lines).
